C1c-C4a:C4a-*:C6a+O1a-C6a+O4a
KEGG reaction class RC00899 (atom-type changes at the reaction centre, the different atoms and the matched atoms)

## Substrate-product pairs
Glyoxylate / 2-Hydroxy-3-oxopropanoate

## Reactions
2 Glyoxylate <=> 2-Hydroxy-3-oxopropanoate + CO2 (R00013)

## Pathways
Glyoxylate and dicarboxylate metabolism (rn00630)
Metabolic pathways (rn01100)

## Orthologs
tartronate-semialdehyde synthase [EC:4.1.1.47] (K01608)
